Pathway figure: Schematic diagram showing common components and pathways driving cirrhosis-associated immune dysfunction and novel coronavirus-related disease
Paper: Critical Update on the Diagnosis and Management of COVID-19 in Advanced Cirrhosis and Liver Transplant Recipients. Cyriac Abby Philips, et al. J Clin Transl Hepatol. 2021 Dec 28;9(6):947-959. PMC8666374, F1
Automatic matches of the figure's words to Homo sapiens gene names (unchecked): CD4, IFNG, CD14, ACE

Caption: In cirrhosis, persistent PRR activation leads to upregulation and downstream signaling of various cytokine pathways, such as the interferon pathway, proinflammatory interleukins, growth factor-mediated signaling, NF-kB and JNK pathway as TNF-a signaling, which are also common to inflammatory downstream activation associated with COVID-19. The innate and adaptive cellular responses leading to immune exhaustion is also common to both cirrhosis and COVID-19 which worsens organ damage. AT, angiotensin; JNK, Janus-kinase pathway.
